Pathway: L-tryptophan biosynthesis
Organism: Chlorobium luteolum (strain DSM 273 / BCRC 81028 / 2530) (Pelodictyon luteolum)

Class: Amino-acid biosynthesis

Sub-pathway: L-tryptophan from chorismate
Step 2 of 5: Anthranilate phosphoribosyltransferase, gene trpD (Plut_1604), UniProt Q3B2H3, EC 2.4.2.18
  N-(5-phospho-beta-D-ribosyl)anthranilate + diphosphate = 5-phospho-alpha-D-ribose 1-diphosphate + anthranilate [RHEA:11768]
  Cofactors: Mg(2+)
  Function: Catalyzes the transfer of the phosphoribosyl group of 5-phosphorylribose-1-pyrophosphate (PRPP) to anthranilate to yield N-(5'-phosphoribosyl)-anthranilate (PRA).
  Evidence for the pathway: by sequence model
Step 3 of 5: N-(5'-phosphoribosyl)anthranilate isomerase, gene trpF (Plut_0670), UniProt Q3B533, EC 5.3.1.24
  N-(5-phospho-beta-D-ribosyl)anthranilate = 1-(2-carboxyphenylamino)-1-deoxy-D-ribulose 5-phosphate [RHEA:21540]
  Evidence for the pathway: by sequence model
Step 4 of 5: Indole-3-glycerol phosphate synthase, gene trpC (Plut_1650), UniProt Q3B2C7, EC 4.1.1.48
  1-(2-carboxyphenylamino)-1-deoxy-D-ribulose 5-phosphate + H(+) = (1S,2R)-1-C-(indol-3-yl)glycerol 3-phosphate + CO2 + H2O [RHEA:23476]
  Evidence for the pathway: by sequence model
Step 5 of 5: Tryptophan synthase alpha chain, gene trpA (Plut_0545), UniProt Q3B5F2, EC 4.2.1.20
  (1S,2R)-1-C-(indol-3-yl)glycerol 3-phosphate + L-serine = D-glyceraldehyde 3-phosphate + L-tryptophan + H2O [RHEA:10532]
  Function: The alpha subunit is responsible for the aldol cleavage of indoleglycerol phosphate to indole and glyceraldehyde 3-phosphate.
  Evidence for the pathway: by sequence model
